# LiuR regulon

Organism: Vibrio harveyi ATCC BAA-1116
Source: RegPrecise 3
Regulator type: Transcription factor
Regulation mode: repressor
Size: 15 genes in 4 operons
Method: comparative genomics reconstruction; positions are relative to the first gene's start codon

Regulated operons:
Operon etfD
  Site: GTTTACGTTTACGTCAAC at -101 (score 6)
  etfD (VIBHAR_05546): Electron transfer flavoprotein-ubiquinone oxidoreductase (EC 1.5.5.1)
Operon etfB-etfA
  Site: GTTGACGTAAACGTAAAC at -193 (score 6)
  etfB (VIBHAR_05548): Electron transfer flavoprotein, beta subunit
  etfA (VIBHAR_05549): Electron transfer flavoprotein, alpha subunit
Operon liuR-liuA-liuB-liuC-liuE
  Sites: CTTGACGTTTACGTAAGC at -170 (score 5.7); ATTTACGTAAACGTAAAG at -141 (score 5.9)
  liuR (VIBHAR_05481): Predicted transcriptional regulator LiuR of leucine degradation pathway, MerR family
  liuA (VIBHAR_05480): Isovaleryl-CoA dehydrogenase (EC 1.3.99.10)
  liuB (VIBHAR_05479): Methylcrotonyl-CoA carboxylase carboxyl transferase subunit (EC 6.4.1.4)
  liuC (VIBHAR_05478): Methylglutaconyl-CoA hydratase (EC 4.2.1.18)
  liuE (VIBHAR_05477): Hydroxymethylglutaryl-CoA lyase (EC 4.1.3.4)
Operon ivdA-ivdB-ivdC-ivdD-ivdE-ivdF-ivdG
  Sites: CTTTACGTTTACGTAAAT at -178 (score 5.9); GCTTACGTAAACGTCAAG at -149 (score 5.7)
  ivdA (VIBHAR_05482): 3-ketoacyl-CoA thiolase [isoleucine degradation] (EC 2.3.1.16)
  ivdB (VIBHAR_05483): Methylmalonate-semialdehyde dehydrogenase (EC 1.2.1.27)
  ivdC (VIBHAR_05484): Branched-chain acyl-CoA dehydrogenase (EC 1.3.99.12)
  ivdD (VIBHAR_05485): 3-hydroxyisobutyryl-CoA hydrolase (EC 3.1.2.4)
  ivdE (VIBHAR_05486): Enoyl-CoA hydratase [valine degradation] (EC 4.2.1.17) / Enoyl-CoA hydratase [isoleucine degradation] (EC 4.2.1.17)
  ivdF (VIBHAR_05487): 3-hydroxyisobutyrate dehydrogenase (EC 1.1.1.31)
  ivdG (VIBHAR_05488): 3-hydroxyacyl-CoA dehydrogenase [isoleucine degradation] (EC 1.1.1.35)

Biological process: Branched-chain amino acid degradation
Regulator family: MerR
Regulator locus tag: VIBHAR_05481
Regulog: LiuR - Vibrionales
